A compound

Properties:
Formula: C16H16N2O4
Exact mass: 300.111
Mol weight: 300.3092

Classification:
Pesticides > Pesticides > Herbicides > Carbanilate herbicides

The compound described above: Desmedipham
KEGG compound C18417

Cross-references:
CAS: 13684-56-5
PubChem: 124489091
ChEBI: 81733
